NCSTN (nicastrin)
Signalling relations curated in SPIKE. Organism: Homo sapiens.

Member of: Nicastrin [plasma membrane] (family); APP-cleavage (complex); Gama-secretase (complex); gamma-secretase complex (complex)
Interacts with: PSENEN (Y2H) [PMID 17145710, 18201567]; APH1A (IP) [PMID 18201567]; GOLGA2 [PMID 18201567]; PSEN1 (Y2H) [PMID 17145710, 18201567]; TMED10 (Y2H) [PMID 16641999, 17145710]; TMED2 (Y2H) [PMID 17145710]; LAMP1 [PMID 18201567]; TGOLN2 [PMID 18201567]